Carbamoyl Phosphate Synthetase Deficiency (SMP0000002, PW000191)

Organism: Homo sapiens
Category: Metabolite Pathway / Disease

Description
CCarbamoyl Phosphate Synthetase Deficiency, also called hyperammonemia due to carbamoyl phosphate synthetase 1 deficiency, is a rare inborn error of metabolism (IEM) and autosomal recessive disorder of the urea cycle caused by a defective CPS1 gene. The CPS1 gene codes for the protein carbamoyl phosphate synthetase I, which plays a role in the urea cycle. This disorder is characterized by a large accumulation of ammonia in the blood. Symptoms of the disorder include unusual movements, seizures, unusual sleeping or coma. Treatment with citrulline or arginine, which maintains a regular rate of protein creation. It is estimated that carbamoyl phosphate synthetase deficiency affects 1 in 800,000 individuals in Japan.

Steps
1. Transport: L-Glutamine [Extracellular Space] => L-Glutamine [Cytoplasm]; transporter: Neutral amino acid transporter B(0) (SLC1A5)
2. L-Glutamine + Water => L-Glutamic acid + Ammonia; catalysed by Glutaminase liver isoform, mitochondrial (GLS2); EC 3.5.1.2; in Mitochondrion
3. Transport: L-Aspartic acid [Mitochondrial Matrix] + L-Glutamic acid [Mitochondrial Intermembrane Space] => L-Aspartic acid [Mitochondrial Intermembrane Space] + L-Glutamic acid [Mitochondrial Matrix]; transporter: Calcium-binding mitochondrial carrier protein Aralar1 (SLC25A12)
4. Water + L-Glutamic acid + NAD => Ammonia + Oxoglutaric acid + NADH; catalysed by Glutamate dehydrogenase 1, mitochondrial (GLUD1); EC 1.4.1.3; in Mitochondrial Matrix
5. L-Alanine + Oxoglutaric acid <=> Pyruvic acid + L-Glutamic acid; catalysed by Alanine aminotransferase 1 (GPT); EC 2.6.1.2; in Mitochondrial Matrix
6. L-Aspartic acid + Oxoglutaric acid <=> Oxalacetic acid + L-Glutamic acid; catalysed by Aspartate aminotransferase, mitochondrial (GOT2); in Mitochondrial Matrix
7. Transport: L-Alanine [Extracellular Space] => L-Alanine [Cytoplasm]; transporter: Neutral amino acid transporter A (SLC1A4)
8. Water + Carbon dioxide + Ammonia + 2 Adenosine triphosphate => Phosphoric acid + Carbamoyl phosphate + 2 Adenosine diphosphate; catalysed by Carbamoyl-phosphate synthase [ammonia], mitochondrial (CPS1); EC 6.3.4.16; in Mitochondrial Matrix
9. Carbamoyl phosphate + Ornithine => Citrulline + Phosphate; catalysed by Ornithine carbamoyltransferase, mitochondrial (OTC); EC 2.1.3.3; in Mitochondrial Matrix
10. L-Aspartic acid + Citrulline + Adenosine triphosphate => Adenosine monophosphate + Argininosuccinic acid + Pyrophosphate; catalysed by Argininosuccinate synthase (ASS1); EC 6.3.4.5; in Cytoplasm
11. 2 Argininosuccinic acid => Fumaric acid + L-Arginine; catalysed by Argininosuccinate lyase (ASL); EC 4.3.2.1; in Cytoplasm
12. L-Arginine + Water => Ornithine + Urea; catalysed by Arginase-1 (ARG1); EC 3.5.3.1; in Cytoplasm
13. Transport: 0 Citrulline [Mitochondrial Matrix] + Ornithine [Cytoplasm] => 0 Citrulline [Cytoplasm] + Ornithine [Mitochondrial Matrix]; transporter: Mitochondrial ornithine transporter 1 (SLC25A15)

Linked pathways
Glutamate Metabolism (SMP0000072) via L-Glutamine, Oxoglutaric acid, L-Glutamic acid; D-Arginine and D-Ornithine Metabolism (SMP0000036) via L-Arginine, Ornithine; Histidine Metabolism (SMP0000044) via L-Glutamic acid; Pyrimidine Metabolism (SMP0000046) via L-Glutamine; Alanine Metabolism (SMP0000055) via L-Alanine, Oxoglutaric acid, L-Glutamic acid; Purine Metabolism (SMP0000050) via Ammonia; Citric Acid Cycle (SMP0000057) via Fumaric acid; Aspartate Metabolism (SMP0000067) via L-Aspartic acid; Ammonia Recycling (SMP0000009) via L-Glutamine, Ammonia, L-Glutamic acid; Malate-Aspartate Shuttle (SMP0000129) via Oxoglutaric acid; Gluconeogenesis (SMP0000128) via Oxoglutaric acid; Glucose-Alanine Cycle (SMP0000127) via Oxoglutaric acid, Ammonia, Oxalacetic acid, L-Alanine, L-Glutamic acid; Arginine and Proline Metabolism (SMP0000020) via L-Arginine; Selenoamino Acid Metabolism (SMP0000029) via L-Alanine; Porphyrin Metabolism (SMP0000024) via L-Glutamic acid

Proteins
Aspartate aminotransferase, mitochondrial (GOT2, P00505); Arginase-1 (ARG1, P05089); Carbamoyl-phosphate synthase [ammonia], mitochondrial (CPS1, P31327); Neutral amino acid transporter B(0) (SLC1A5, Q15758); Argininosuccinate lyase (ASL, P04424); Alanine aminotransferase 1 (GPT, P24298); Argininosuccinate synthase (ASS1, P00966); Glutaminase liver isoform, mitochondrial (GLS2, Q9UI32); Mitochondrial ornithine transporter 1 (SLC25A15, Q9Y619); Ornithine carbamoyltransferase, mitochondrial (OTC, P00480); Glutamate dehydrogenase 1, mitochondrial (GLUD1, P00367); Neutral amino acid transporter A (SLC1A4, P43007); Calcium-binding mitochondrial carrier protein Aralar1 (SLC25A12, O75746)

Metabolites
Adenosine diphosphate; Adenosine monophosphate; Adenosine triphosphate; Ammonia; Argininosuccinic acid; Carbamoyl phosphate; Carbon dioxide; Citrulline; Fumaric acid; L-Alanine; L-Arginine; L-Aspartic acid; L-Glutamic acid; L-Glutamine; NAD; NADH; Ornithine; Oxalacetic acid; Oxoglutaric acid; Phosphate; Phosphoric acid; Pyrophosphate; Pyruvic acid; Urea; Water

References
PMID 8486760, PMID 7246541, PMID 9711878, PMID 15876373, PMID 8702519, PMID 10051606, PMID 10196349, PMID 7896285, PMID 26041762, PMID 8101838, PMID 9119391, PMID 1931970, PMID 15489334, PMID 10620514